A KEGG ortholog group

## Reactions catalysed
  Testosterone + NAD+ <=> Androstenedione + NADH + H+ (R01836)
  Estradiol-17beta + NAD+ <=> Estrone + NADH + H+ (R02352)
  Estradiol-17beta + NADP+ <=> Estrone + NADPH + H+ (R02353)
  Estriol + NAD+ <=> 16alpha-Hydroxyestrone + NADH + H+ (R04681)
  Estriol + NADP+ <=> 16alpha-Hydroxyestrone + NADPH + H+ (R04682)
  11beta,17beta-Dihydroxy-4-androsten-3-one + NAD+ <=> 11beta-Hydroxyandrost-4-ene-3,17-dione + NADH + H+ (R08945)
  11beta,17beta-Dihydroxy-4-androsten-3-one + NADP+ <=> 11beta-Hydroxyandrost-4-ene-3,17-dione + NADPH + H+ (R08980)

## Pathways
  Steroid hormone biosynthesis (map00140)
  Metabolic pathways (map01100)
  map04900 (map04900)
  Ovarian steroidogenesis (map04913)

## Modules
  C19-Steroid hormone biosynthesis, pregnenolone => testosterone => dihydrotestosterone (M00976)

## Functional classification
  Enzymes > 1. Oxidoreductases > 1.1  Acting on the CH-OH group of donors > 1.1.1  With NAD+ or NADP+ as acceptor > 1.1.1.62  17beta-estradiol 17-dehydrogenase
  Enzymes > 1. Oxidoreductases > 1.1  Acting on the CH-OH group of donors > 1.1.1  With NAD+ or NADP+ as acceptor > 1.1.1.239  3alpha(17beta)-hydroxysteroid dehydrogenase (NAD+)

Name of this ortholog: 17beta-estradiol 17-dehydrogenase / 3alpha(17beta)-hydroxysteroid dehydrogenase (NAD+)
KEGG ortholog K13368
Symbol: HSD17B2
EC: 1.1.1.62, 1.1.1.239

## Genes in model organisms
  Homo sapiens (human): HSD17B2
  Mus musculus (house mouse): Hsd17b2
  Rattus norvegicus (rat): Hsd17b2
  Danio rerio (zebrafish): hsd17b2

## Cross-references
  GO: 0004303 0047035

## References
  Wu L et al. Expression cloning and characterization of human 17 beta-hydroxysteroid dehydrogenase type 2, a microsomal enzyme possessing 20 alpha-hydroxysteroid dehydrogenase activity. J Biol Chem 268:12964-9 (1993) PMID:8099587
  Smuc T and Rizner TL. Expression of 17beta-hydroxysteroid dehydrogenases and other estrogen-metabolizing enzymes in different cancer cell lines. Chem Biol Interact 178:228-33 (2009) doi:10.1016/j.cbi.2008.10.038
  Plante J et al. Epithelial cells are the major site of hydroxysteroid (17beta) dehydrogenase 2 and androgen receptor expression in fetal mouse lungs during the period overlapping the surge of surfactant. J Steroid Biochem Mol Biol 117:139-45 (2009) doi:10.1016/j.jsbmb.2009.08.006
